Left side:
- (R)-dihydrolipoate: CHEBI:83093; formula C8H15O2S2, charge -1; SMILES O=C([O-])CCCC[C@@H](S)CCS
- ATP [ATP(4−)]: CHEBI:30616; formula C10H12N5O13P3, charge -4; SMILES Nc1ncnc2c1ncn2[C@@H]1O[C@H](COP(=O)([O-])OP(=O)([O-])OP(=O)([O-])[O-])[C@@H](O)[C@H]1O
- H(+) [hydron]: CHEBI:15378; formula H, charge 1; SMILES [H+]
Right side:
- N(6)-[(R)-dihydrolipoyl]-5'-AMP [N6-[(R)-dihydrolipoyl]-AMP(1−)]: CHEBI:192510; formula C18H27N5O8PS2, charge -1; SMILES Nc1ncnc2c1ncn2[C@@H]1O[C@H](COP(=O)([O-])OC(=O)CCCC[C@@H](S)CCS)[C@@H](O)[C@H]1O
- diphosphate [diphosphate(3−)]: CHEBI:33019; formula HO7P2, charge -3; SMILES O=P([O-])([O-])OP(=O)([O-])O
Reaction SMILES (left to right): O=C([O-])CCCC[C@@H](S)CCS.NC1=NC=NC2=C1N=CN2[C@@H]1O[C@H](COP(=O)([O-])OP(=O)([O-])OP(=O)([O-])[O-])[C@@H](O)[C@H]1O.[H+]>>NC1=NC=NC2=C1N=CN2[C@@H]1O[C@H](COP(=O)([O-])OC(=O)CCCC[C@@H](S)CCS)[C@@H](O)[C@H]1O.O=P([O-])([O-])OP(=O)([O-])O
Status: approved, chemically balanced.

Enzymes curated in Swiss-Prot (1 proteins, 1 organisms):
- Plasmodium falciparum (isolate 3D7): LipL1, Lipoate--protein ligase 1 (Q8IEG9; experimental; PMID:17244193, PMID:25116855)

Literature: PMID:25116855

These participants make up RHEA:72715: (R)-dihydrolipoate + ATP + H(+) = N(6)-[(R)-dihydrolipoyl]-5'-AMP + diphosphate
Comment: RHEA:72715 part of RHEA:72679
Specific form of: a carboxylate + ATP + H(+) = an acyl-AMP + diphosphate (RHEA:56896)
